Thermodynamics of the reactions of diiodophenylpyruvate reductase (EC 1.1.1.96), NIST TECRDB

-(3,5-diiodo-4-hydroxyphenyl)lactate(aq) + NAD(aq) =-(3,5-diiodo-4-hydroxyphenyl)pyruvate(aq) + NADH(aq)
  Nakano M.; Tsutsumi Y.; Danowski T.S.; J. Biol. Chem.; 245 4443 (1970). Method: spectrophotometry. Buffer: phosphate (0.080 mol dm-3).
  - K' 8.2E-07, T 298.15 K, pH 6.5, rating C